Data on one enzyme class from the literature (BRENDA) (part 11 of 13)
Reaction: thymidine + phosphate = thymine + 2-deoxy-alpha-D-ribose 1-phosphate
IC50 in Escherichia coli: 0.34 mM for 3-([(3-hydroxy-2-pyridinyl)imino]methyl)-4H-chromen-4-one (pH 7.6) [Khan 2009]; 0.473 mM for 3-([(1-benzyl-2-hydroxyethyl)imino]methyl)-4Hchromen-4-one (pH 7.6) [Khan 2009]; 0.48 mM for 3-([(2-methyl-6-nitrophenyl)imino]methyl)-4Hchromen-4-one (pH 7.6) [Khan 2009]; 0.0068 mM for [8-(2,4-dioxo-2,3,4,6-tetrahydro-1H-pyrrolo[3,4-d]pyrimidin-1-yl)octyl]phosphonic acid (pH not specified in the publication, temperature not specified in the publication) [Marak 2011]; 0.0114 mM for [8-(2,4-dioxo-2,3,4,7-tetrahydro-1H-pyrrolo[2,3-d]pyrimidin-1-yl)octyl]phosphonic acid (pH not specified in the publication, temperature not specified in the publication) [Marak 2011]; 0.04 mM for 3-(2,4,5-trioxo-3-phenethyl-imidazolidin-1-yl)-propionamide (pH 7.4, 25°C) [Rajabi 2011]; 0.066 mM for 3-[3-(3-chlorobenzyl)-2,4,5-trioxo-imidazolidin-1-yl]-propionamide (pH 7.4, 25°C) [Rajabi 2011]; 0.085 mM for (2,4,5-trioxo-3-phenethyl-imidazolidin-1-yl)ethanoic acid (pH 7.4, 25°C) [Rajabi 2011]; 0.115 mM for 1-benzyl-imidazolidine-2,4,5-trione (pH 7.4, 25°C) [Rajabi 2011]; 0.0002 mM for cycloheximide (at pH 7.0 and 30°C) [Javaid 2015]; 0.041 mM for 7-deazaxanthine (at pH 7.0 and 30°C) [Javaid 2015, Cui 2023, Javaid 2020]; 0.0429 mM for 2-(3',4'-dihydroxyphenyl)quinazolin-4(3H)-one (at pH 7.0 and 30°C) [Javaid 2015]; 0.0595 mM for 2-(2',5'-dihydroxyphenyl)quinazolin-4(3H)-one (at pH 7.0 and 30°C) [Javaid 2015]; 0.1688 mM for 2-(3'-hydroxy-4'-methoxyphenyl)quinazolin-4(3H)-one (at pH 7.0 and 30°C) [Javaid 2015]; 0.234 mM for 2-(4'-hydroxyphenyl)quinazolin-4(3H)-one (at pH 7.0 and 30°C) [Javaid 2015]; 0.256 mM for 2-(3'-ethoxy-4'-hydroxyphenyl)quinazolin-4(3H)-one (at pH 7.0 and 30°C) [Javaid 2015]; 0.295 mM for 2-(3'-hydroxyphenyl)quinazolin-4(3H)-one (at pH 7.0 and 30°C) [Javaid 2015]; 0.0144 mM for 3-[[(4-methoxy-3'-nitro[1,1'-biphenyl]-3-yl)amino]methyl]-5-(4-methylphenyl)-1,3,4-oxadiazole-2(3H)-thione (at pH 7.4 and 25°C) [Shahzad 2014]; 0.0176 mM for 5-(2-bromophenyl)-3-[(2-methoxyanilino)methyl]-1,3,4-oxadiazole-2(3H)-thione (at pH 7.4 and 25°C) [Shahzad 2014]; 0.02183 mM for 5-(2-bromophenyl)-3-[(2-chloroanilino)methyl]-1,3,4-oxadiazole-2(3H)-thione (at pH 7.4 and 25°C) [Shahzad 2014]; 0.0237 mM for 3-[(2,3-dimethylanilino)methyl]-5-(4-methylphenyl)-1,3,4-oxadiazole-2(3H)-thione (at pH 7.4 and 25°C) [Shahzad 2014]; 0.02633 mM for 3-[(4-bromoanilino)methyl]-5-(2-bromophenyl)-1,3,4-oxadiazole-2(3H)-thione (at pH 7.4 and 25°C) [Shahzad 2014]; 0.03868 mM for 7-deazaxanthine (at pH 7.4 and 25°C) [Shahzad 2014]
IC50 in Escherichia coli: 0.04061 mM for 3-[(3,4-dimethylanilino)methyl]-5-phenyl-1,3,4-oxadiazole-2(3H)-thione (at pH 7.4 and 25°C) [Shahzad 2014]; 0.04064 mM for 3-[(3-methoxyanilino)methyl]-5-phenyl-1,3,4-oxadiazole-2(3H)-thione (at pH 7.4 and 25°C) [Shahzad 2014]; 0.04638 mM for 3-[(2-chloroanilino)methyl]-5-(4-chlorophenyl)-1,3,4-oxadiazole-2(3H)-thione (at pH 7.4 and 25°C) [Shahzad 2014]; 0.05472 mM for 3-[(4-methylanilino)methyl]-5-(4-methylphenyl)-1,3,4-oxadiazole-2(3H)-thione (at pH 7.4 and 25°C) [Shahzad 2014]; 0.05821 mM for 5-(4-chlorophenyl)-3-[(2-methylanilino)methyl]-1,3,4-oxadiazole-2(3H)-thione (at pH 7.4 and 25°C) [Shahzad 2014]; 0.06932 mM for 3-[[(2-phenylethyl)amino]methyl]-5-(3,4,5-trimethoxyphenyl)-1,3,4-oxadiazole-2(3H)-thione (at pH 7.4 and 25°C) [Shahzad 2014]; 0.08319 mM for 3-[(3,4-dimethylanilino)methyl]-5-(4-methylphenyl)-1,3,4-oxadiazole-2(3H)-thione (at pH 7.4 and 25°C) [Shahzad 2014]; 0.0844 mM for 3-[(3-methoxyanilino)methyl]-5-(4-methylphenyl)-1,3,4-oxadiazole-2(3H)-thione (at pH 7.4 and 25°C) [Shahzad 2014]; 0.08724 mM for 3-[(2-methoxyanilino)methyl]-5-phenyl-1,3,4-oxadiazole-2(3H)-thione (at pH 7.4 and 25°C) [Shahzad 2014]; 0.08873 mM for 5-(4-chlorophenyl)-3-[(2-methoxyanilino)methyl]-1,3,4-oxadiazole-2(3H)-thione (at pH 7.4 and 25°C) [Shahzad 2014]; 0.1041 mM for 3-(anilinomethyl)-5-(4-methylphenyl)-1,3,4-oxadiazole-2(3H)-thione (at pH 7.4 and 25°C) [Shahzad 2014]; 0.1172 mM for 3-[(2-methylanilino)methyl]-5-(3,4,5-trimethoxyphenyl)-1,3,4-oxadiazole-2(3H)-thione (at pH 7.4 and 25°C) [Shahzad 2014]; 0.1177 mM for 3-[(2-chloroanilino)methyl]-5-phenyl-1,3,4-oxadiazole-2(3H)-thione (at pH 7.4 and 25°C) [Shahzad 2014]; 0.1305 mM for 3-[(2-chloroanilino)methyl]-5-(2-hydroxyphenyl)-1,3,4-oxadiazole-2(3H)-thione (at pH 7.4 and 25°C) [Shahzad 2014]; 0.1338 mM for 3-[(3,4-dichloroanilino)methyl]-5-(4-methylphenyl)-1,3,4-oxadiazole-2(3H)-thione (at pH 7.4 and 25°C) [Shahzad 2014]; 0.1732 mM for 3-[(4-bromoanilino)methyl]-5-(4-chlorophenyl)-1,3,4-oxadiazole-2(3H)-thione (at pH 7.4 and 25°C) [Shahzad 2014]; 0.0032 mM for (E)-2-((2-(quinoxalin-2-yl)hydrazono)methyl)benzene-1,4-diol (pH 7.4, 25°C) [Taha 2016]; 0.0086 mM for (E)-4-((2-(quinoxalin-2-yl)hydrazono)methyl)benzene-1,3-diol (pH 7.4, 25°C) [Taha 2016]; 0.0091 mM for (E)-4-((2-(quinoxalin-2-yl)hydrazono)methyl)benzene-1,2-diol (pH 7.4, 25°C) [Taha 2016]; 0.0334 mM for (E)-4-((2-(quinoxalin-2-yl)hydrazono)methyl)phenol (pH 7.4, 25°C) [Taha 2016]; 0.0336 mM for (E)-2-(2-(2-fluorobenzylidene)hydrazinyl)quinoxaline (pH 7.4, 25°C) [Taha 2016]
IC50 in Escherichia coli: 0.0344 mM for (E)-5-((2-(quinoxalin-2-yl)hydrazono)methyl)benzene-1,2,4-triol (pH 7.4, 25°C) [Taha 2016]; 0.0355 mM for (E)-3-((2-(quinoxalin-2-yl)hydrazono)methyl)benzene-1,2-diol (pH 7.4, 25°C) [Taha 2016]; 0.0363 mM for (E)-4-methoxy-2-((2-(quinoxalin-2-yl)hydrazono)methyl)phenol (pH 7.4, 25°C) [Taha 2016]; 0.0376 mM for (E)-2-(2-(2-chlorobenzylidene)hydrazinyl)quinoxaline (pH 7.4, 25°C) [Taha 2016]; 0.0469 mM for (E)-5-((2-(quinoxalin-2-yl)hydrazono)methyl)benzene-2,4,6-triol (pH 7.4, 25°C) [Taha 2016]; 0.0581 mM for (E)-2-(2-(4-fluorobenzylidene)hydrazinyl)quinoxaline (pH 7.4, 25°C) [Taha 2016]; 0.0632 mM for (E)-3-((2-(quinoxalin-2-yl)hydrazono)methyl)phenol (pH 7.4, 25°C) [Taha 2016]; 0.0661 mM for (E)-2-(2-(3-fluorobenzylidene)hydrazinyl)quinoxaline (pH 7.4, 25°C) [Taha 2016]; 0.0734 mM for (E)-2-(2-(3-chlorobenzylidene)hydrazinyl)quinoxaline (pH 7.4, 25°C) [Taha 2016]; 0.0935 mM for (E)-2-(2-(3-chlorobenzylidene)hydrazinyl)quinoxaline (pH 7.4, 25°C) [Taha 2016]; 0.0075 mM for 5'-O-(4''-bromobenzoyl)-thymidine-3'-O-4''-bromobenzoate (pH not specified in the publication, 30°C) [Javaid 2017]; 0.0185 mM for 5'-O-(4''-methylbenzoyl)-thymidine (pH not specified in the publication, 30°C) [Javaid 2017]; 0.0188 mM for 5'-O-(4''-methoxybenzoyl)-thymidine (pH not specified in the publication, 30°C) [Javaid 2017]; 0.0333 mM for 5'-O-(3''-bromobenzoyl)-thymidine (pH not specified in the publication, 30°C) [Javaid 2017]; 0.041 mM for 7-deazaxanthine (pH not specified in the publication, 30°C) [Javaid 2017]; 0.09 mM for 5'-O-(2''-methoxybenzoyl)-thymidine (pH not specified in the publication, 30°C) [Javaid 2017]; 0.146 mM for 5'-O-(2'',4''-dichlorobenzoyl)-thymidine-3'-O-2'',4''-dichlorobenzoate (pH not specified in the publication, 30°C) [Javaid 2017]; 0.0011 mM for N-(2-chlorophenyl)-4-(2,5-difluorobenzyl)piperazine-1-carbothioamide (pH 7.4, 25°C) [Uddin 2018]; 0.0012 mM for 4-(2,5-difluorobenzyl)-N-(3-fluorophenyl)piperazine-1-carbothioamide (pH 7.4, 25°C) [Uddin 2018]; 0.0016 mM for N-(3,4-dichlorophenyl)-4-(2,5-difluorobenzyl)piperazine-1-carbothioamide (pH 7.4, 25°C) [Uddin 2018]; 0.002 mM for 4-(2,5-difluorobenzyl)-N-(4-(trifluoromethyl)phenyl)piperazine-1-carbothioamide (pH 7.4, 25°C) [Uddin 2018]; 0.0025 mM for 4-(2,5-difluorobenzyl)-N-(2-methoxyphenyl)piperazine-1-carbothioamide (pH 7.4, 25°C) [Uddin 2018]; 0.003 mM for 4-(2,5-difluorobenzyl)-N-(2-fluorophenyl)piperazine-1-carbothioamide (pH 7.4, 25°C) [Uddin 2018]; 0.0081 mM for 4-(2,5-difluorobenzyl)-N-(4-nitrophenyl)piperazine-1-carbothioamide (pH 7.4, 25°C) [Uddin 2018]
IC50 in Escherichia coli: 0.0116 mM for 4-(2,5-difluorobenzyl)-N-(4-methoxyphenyl)piperazine-1-carbothioamide (pH 7.4, 25°C) [Uddin 2018]; 0.0122 mM for 4-(2,5-difluorobenzyl)-N-(3-methoxyphenyl)piperazine-1-carbothioamide (pH 7.4, 25°C) [Uddin 2018]; 0.0143 mM for 4-(2,5-difluorobenzyl)-N-(o-tolyl)piperazine-1-carbothioamide (pH 7.4, 25°C) [Uddin 2018]; 0.0146 mM for N-(3-bromophenyl)-4-(2,5-difluorobenzyl)piperazine-1-carbothioamide (pH 7.4, 25°C) [Uddin 2018]; 0.0173 mM for 4-(2,5-difluorobenzyl)-N-(p-tolyl)piperazine-1-carbothioamide (pH 7.4, 25°C) [Uddin 2018]; 0.0191 mM for N-(2-bromophenyl)-4-(2,5-difluorobenzyl)piperazine-1-carbothioamide (pH 7.4, 25°C) [Uddin 2018]; 0.0223 mM for 4-(2,5-difluorobenzyl)-N-(m-tolyl)piperazine-1-carbothioamide (pH 7.4, 25°C) [Uddin 2018]; 0.0246 mM for N-(4-bromophenyl)-4-(2,5-difluorobenzyl)piperazine-1-carbothioamide (pH 7.4, 25°C) [Uddin 2018]; 0.0323 mM for 4-(2,5-difluorobenzyl)-N-(3-nitrophenyl)piperazine-1-carbothioamide (pH 7.4, 25°C) [Uddin 2018]; 0.03868 mM for 7-deazaxanthine (pH 7.4, 25°C) [Uddin 2018, Iftikhar 2018, Shahzad 2019, Zaman 2019a, Taha 2020]; 0.0422 mM for N-(adamantan-1-yl)-4-(2,5-difluorobenzyl)piperazine-1-carbothioamide (pH 7.4, 25°C) [Uddin 2018]; 0.6 mM for 4-(2,5-difluorobenzyl)-N-(4-fluorophenyl)piperazine-1-carbothioamide (pH 7.4, 25°C) [Uddin 2018]; 0.00109 mM for ethyl 4-(4-chlorophenyl)-6-[([[5-(4-methylphenyl)-2-sulfanylidene-1,3,4-oxadiazol-3(2H)-yl]methyl]amino)methyl]-2-oxo-1,2,3,4-tetrahydropyrimidine-5-carboxylate (pH 7.0, 30°C) [Iftikhar 2018]; 0.00657 mM for ethyl 4-(4-chlorophenyl)-6-[([[5-(4-chlorophenyl)-2-sulfanylidene-1,3,4-oxadiazol-3(2H)-yl]methyl]amino)methyl]-2-oxo-1,2,3,4-tetrahydropyrimidine-5-carboxylate (pH 7.0, 30°C) [Iftikhar 2018]; 0.00914 mM for ethyl 4-(4-chlorophenyl)-2-oxo-6-([[(5-phenyl-2-sulfanylidene-1,3,4-oxadiazol-3(2H)-yl)methyl]amino]methyl)-1,2,3,4-tetrahydropyrimidine-5-carboxylate (pH 7.0, 30°C) [Iftikhar 2018]; 0.0118 mM for ethyl 4-(4-chlorophenyl)-6-[([[5-(4-methoxyphenyl)-2-sulfanylidene-1,3,4-oxadiazol-3(2H)-yl]methyl]amino)methyl]-2-oxo-1,2,3,4-tetrahydropyrimidine-5-carboxylate (pH 7.0, 30°C) [Iftikhar 2018]; 0.0145 mM for ethyl 6-[([[5-(4-bromophenyl)-2-sulfanylidene-1,3,4-oxadiazol-3(2H)-yl]methyl]amino)methyl]-4-(4-chlorophenyl)-2-oxo-1,2,3,4-tetrahydropyrimidine-5-carboxylate (pH 7.0, 30°C) [Iftikhar 2018]; 0.02564 mM for ethyl 4-(4-chlorophenyl)-2-oxo-6-([(pyridin-4-yl)formohydrazido]methyl)-1,2,3,4-tetrahydropyrimidine-5-carboxylate (pH 7.0, 30°C) [Iftikhar 2018]
IC50 in Escherichia coli: 0.03226 mM for ethyl 4-(4-chlorophenyl)-2-oxo-6-[[(E)-(2-oxo-1,2-dihydro-3H-indol-3-ylidene)amino]methyl]-1,2,3,4-tetrahydropyrimidine-5-carboxylate (pH 7.0, 30°C) [Iftikhar 2018]; 0.0385 mM for ethyl 6-((benzylamino)methyl)-4-(4-chlorophenyl)-2-oxo-1,2,3,4-tetrahydro-pyrimidine-5-carboxylate (pH 7.0, 30°C) [Iftikhar 2018]; 0.04065 mM for ethyl 6-((2-aminobenzoyloxy)methyl)-4-(4-chlorophenyl)-2-oxo-1,2,3,4-tetra-hydropyrimidine-5-carboxylate (pH 7.0, 30°C) [Iftikhar 2018]; 0.05334 mM for ethyl 4-(4-chlorophenyl)-6-((3-methyl-5-oxo-2H-pyrazol-1(5H)-yl)methyl)-2-oxo-1,2,3,4-tetrahydropyrimidine-5-carboxylate (pH 7.0, 30°C) [Iftikhar 2018]; 0.06464 mM for ethyl 6-([(E)-[(4-bromophenyl)methylidene]amino]methyl)-4-(4-chlorophenyl)-2-oxo-1,2,3,4-tetrahydropyrimidine-5-carboxylate (pH 7.0, 30°C) [Iftikhar 2018]; 0.08735 mM for ethyl 4-(4-chlorophenyl)-6-([(E)-[(4-chlorophenyl)methylidene]amino]methyl)-2-oxo-1,2,3,4-tetrahydropyrimidine-5-carboxylate (pH 7.0, 30°C) [Iftikhar 2018]; 0.09525 mM for ethyl 6-(benzoyloxymethyl)-4-(4-chlorophenyl)-2-oxo-1,2,3,4-tetrahydro-pyrimidine-5-carboxylate (pH 7.0, 30°C) [Iftikhar 2018]; 0.118 mM for ethyl 4-(4-chlorophenyl)-6-([(E)-[(4-methoxyphenyl)methylidene]amino]methyl)-2-oxo-1,2,3,4-tetrahydropyrimidine-5-carboxylate (pH 7.0, 30°C) [Iftikhar 2018]; 0.1236 mM for ethyl 6-((benzylamino)methyl)-4-(4-chlorophenyl)-2-oxo-1,2,3,4-tetrahydro-pyrimidine-5-carboxylate (pH 7.0, 30°C) [Iftikhar 2018]; 0.1291 mM for ethyl 6-((1H-imidazol-1-yl)methyl)-4-(4-chlorophenyl)-2-oxo-1,2,3,4-tetrahydro-pyrimidine-5-carboxylate (pH 7.0, 30°C) [Iftikhar 2018]; 0.1505 mM for ethyl 4-(4-chlorophenyl)-6-methyl-2-oxo-1,2,3,4-tetrahydropyrimidine-5-carboxylate (pH 7.0, 30°C) [Iftikhar 2018]; 0.279 mM for ethyl 6-methyl-2-oxo-4-phenyl-1,2,3,4-tetrahydropyrimidine-5-carboxylate (pH 7.0, 30°C) [Iftikhar 2018]; 0.0439 mM for 2-[(5-(4-chlorophenyl)-4H-1,2,4-triazol-3-yl)thio]acetic acid (pH 7.4, 25°C) [Shahzad 2019]; 0.062 mM for 5-(3-chlorophenyl)-4H-1,2,4-triazole-3-thiol (pH 7.4, 25°C) [Shahzad 2019]; 0.0645 mM for 2-[(5-(4-nitrophenyl)-4H-1,2,4-triazol-3-yl)thio]acetic acid (pH 7.4, 25°C) [Shahzad 2019]; 0.0823 mM for 5-(4-pyridyl)-4-phenyl-2,4-dihydro-3H-1,2,4-triazole-3-thione (pH 7.4, 25°C) [Shahzad 2019]; 0.0946 mM for 2-[(5-(3-chlorophenyl)-4H-1,2,4-triazol-3-yl)thio]propanoic acid (pH 7.4, 25°C) [Shahzad 2019]; 0.1123 mM for 5-(3-pyridyl)-4-phenyl-2,4-dihydro-3H-1,2,4-triazole-3-thione (pH 7.4, 25°C) [Shahzad 2019]; 0.1438 mM for 2-[(5-(4-methylphenyl)-4H-1,2,4-triazol-3-yl)thio]acetic acid (pH 7.4, 25°C) [Shahzad 2019]
IC50 in Escherichia coli: 0.1634 mM for 2-[(5-(3-chlorophenyl)-4H-1,2,4-triazol-3-yl)thio]acetic acid (pH 7.4, 25°C) [Shahzad 2019]; 0.1876 mM for 5-(4-chlorophenyl)-4H-1,2,4-triazole-3-thiol (pH 7.4, 25°C) [Shahzad 2019]; 0.2206 mM for 2-[(5-(4-chlorophenyl)-4H-1,2,4-triazol-3-yl)thio]propanoic acid (pH 7.4, 25°C) [Shahzad 2019]; 0.2734 mM for 4,5-diphenyl-2,4-dihydro-3H-1,2,4-triazole-3-thione (pH 7.4, 25°C) [Shahzad 2019]; 0.0044 mM for (Z)-N'-(4-hydroxy-3,5-dimethoxybenzylidene)isoquinoline-3-carbohydrazide (pH 7.4, 25°C) [Zaman 2019a]; 0.0081 mM for (E)-N'-(3,5-dichloro-2-hydroxybenzylidene)isoquinoline-3-carbohydrazide (pH 7.4, 25°C) [Zaman 2019a]; 0.0081 mM for (Z)-N'-(3-chloro-4-hydroxybenzylidene)isoquinoline-3-carbohydrazide (pH 7.4, 25°C) [Zaman 2019a]; 0.0086 mM for (E)-N'-(2,4-dichlorobenzylidene)isoquinoline-3-carbohydrazide (pH 7.4, 25°C) [Zaman 2019a]; 0.0113 mM for (E)-N'-(2-nitrobenzylidene)isoquinoline-3-carbohydrazide (pH 7.4, 25°C) [Zaman 2019a]; 0.0161 mM for (E)-N'-(3-hydroxy-5-methoxybenzylidene)isoquinoline-3-carbohydrazide (pH 7.4, 25°C) [Zaman 2019a]; 0.0184 mM for (E)-N'-(2-cyanobenzylidene)isoquinoline-3-carbohydrazide (pH 7.4, 25°C) [Zaman 2019a]; 0.0184 mM for (E)-N'-(4-chlorobenzylidene)isoquinoline-3-carbohydrazide (pH 7.4, 25°C) [Zaman 2019a]; 0.0214 mM for (E)-N'-(4-nitrobenzylidene)isoquinoline-3-carbohydrazide (pH 7.4, 25°C) [Zaman 2019a]; 0.0222 mM for (E)-N'-(4-cyanobenzylidene)isoquinoline-3-carbohydrazide (pH 7.4, 25°C) [Zaman 2019a]; 0.0276 mM for (Z)-N'-(1-(4-nitrophenyl)ethylidene)isoquinoline-3-carbohydrazide (pH 7.4, 25°C) [Zaman 2019a]; 0.0361 mM for (E)-N'-(3-cyanobenzylidene)isoquinoline-3-carbohydrazide (pH 7.4, 25°C) [Zaman 2019a]; 0.0394 mM for (E)-N'-(2,3-dimethoxybenzylidene)isoquinoline-3-carbohydrazide (pH 7.4, 25°C) [Zaman 2019a]; 0.0447 mM for (E)-N'-(5-bromo-2-methoxybenzlidene)isoquinoline-3-carbohydrazide (pH 7.4, 25°C) [Zaman 2019a]; 0.0693 mM for (E)-N'-(anthracen-9-ylmethylen)isoquinoline-3-carbohydrazide (pH 7.4, 25°C) [Zaman 2019a]; 0.0011 mM for 2-(2-methyl-1H-indol-3-yl)-N'-(2,4,6-trihydroxybenzylidene)acetohydrazide (pH 7.4, 25°C) [Taha 2020]; 0.0012 mM for N'-(2,3-dihydroxybenzylidene)-2-(2-methyl-1H-indol-3-yl)acetohydrazide (pH 7.4, 25°C) [Taha 2020]; 0.0014 mM for N'-(3,4-dihydroxybenzylidene)-2-(2-methyl-1H-indol-3-yl)acetohydrazide (pH 7.4, 25°C) [Taha 2020]; 0.0039 mM for N'-(3,5-dihydroxybenzylidene)-2-(2-methyl-1H-indol-3-yl)acetohydrazide (pH 7.4, 25°C) [Taha 2020]; 0.0048 mM for N'-(3-hydroxy-4-methoxybenzylidene)-2-(2-methyl-1H-indol-3-yl)acetohydrazide (pH 7.4, 25°C) [Taha 2020]
IC50 in Escherichia coli: 0.0056 mM for N'-(2,4-dihydroxybenzylidene)-2-(2-methyl-1H-indol-3-yl)acetohydrazide (pH 7.4, 25°C) [Taha 2020]; 0.0066 mM for N'-(2-hydroxybenzylidene)-2-(2-methyl-1H-indol-3-yl)acetohydrazide (pH 7.4, 25°C) [Taha 2020]; 0.0082 mM for N'-(4-hydroxybenzylidene)-2-(2-methyl-1H-indol-3-yl)acetohydrazide (pH 7.4, 25°C) [Taha 2020]; 0.0092 mM for N'-(2,5-dihydroxybenzylidene)-2-(2-methyl-1H-indol-3-yl)acetohydrazide (pH 7.4, 25°C) [Taha 2020]; 0.0116 mM for methyl-4-((2-(2-(2-methyl-1H-indol-3-yl)acetyl)hydrazono)methyl)benzoate (pH 7.4, 25°C) [Taha 2020]; 0.0132 mM for 2-(2-methyl-1H-indol-3-yl)-N'-(4-nitrobenzylidene)acetohydrazide (pH 7.4, 25°C) [Taha 2020]; 0.0158 mM for 2-(2-methyl-1H-indol-3-yl)-N'-(2-nitrobenzylidene)acetohydrazide (pH 7.4, 25°C) [Taha 2020]; 0.0184 mM for N'-(3-chlorobenzylidene)-2-(2-methyl-1H-indol-3-yl)acetohydrazide (pH 7.4, 25°C) [Taha 2020]; 0.0185 mM for N'-(3-hydroxybenzylidene)-2-(2-methyl-1H-indol-3-yl)acetohydrazide (pH 7.4, 25°C) [Taha 2020]; 0.0199 mM for N'-(4-chlorobenzylidene)-2-(2-methyl-1H-indol-3-yl)acetohydrazide (pH 7.4, 25°C) [Taha 2020]; 0.0222 mM for 2-(2-methyl-1H-indol-3-yl)-N'-(2-methylbenzylidene)acetohydrazide (pH 7.4, 25°C) [Taha 2020]; 0.0222 mM for 2-(2-methyl-1H-indol-3-yl)-N'-(3-nitrobenzylidene)acetohydrazide (pH 7.4, 25°C) [Taha 2020]; 0.0311 mM for N'-(4-(dimethylamino)benzylidene)-2-(2-methyl-1H-indol-3-yl)acetohydrazide (pH 7.4, 25°C) [Taha 2020]; 0.0361 mM for N'-(2-methoxybenzylidene)-2-(2-methyl-1H-indol-3-yl)acetohydrazide (pH 7.4, 25°C) [Taha 2020]; 0.0381 mM for 2-(2-methyl-1H-indol-3-yl)-N'-(4-methylbenzylidene)acetohydrazide (pH 7.4, 25°C) [Taha 2020]; 0.0411 mM for 2-(2-methyl-1H-indol-3-yl)-N'-(3-methylbenzylidene)acetohydrazide (pH 7.4, 25°C) [Taha 2020]; 0.02874 mM for 5,5'-butane-1,4-diylbis(4-hexyl-3-[(3-methylbut-2-en-1-yl)sulfanyl])-4H-1,2,4-triazole (at pH 7.4 and 25°C) [Korol 2023]; 0.03495 mM for 5,5'-butane-1,4-diylbis(4-(4-nitrophenyl)-3-[(3-methylbut-2-en-1-yl)sulfanyl])-4H-1,2,4-triazole (at pH 7.4 and 25°C) [Korol 2023]; 0.06829 mM for 5,5'-butane-1,4-diylbis(4-octyl-3-[(3-methylbut-2-en-1-yl)sulfanyl])-4H-1,2,4-triazole (at pH 7.4 and 25°C) [Korol 2023]; 0.07935 mM for 5,5'-butane-1,4-diylbis(4-phenyl-3-[(3-methylbut-2-en-1-yl)sulfanyl])-4H-1,2,4-triazole (at pH 7.4 and 25°C) [Korol 2023]; 0.11328 mM for 5,5'-butane-1,4-diylbis(4-methyl-3-[(3-methylbut-2-en-1-yl)sulfanyl])-4H-1,2,4-triazole (at pH 7.4 and 25°C) [Korol 2023]; 0.12469 mM for 5,5'-butane-1,4-diylbis(4-heptyl-3-[(3-methylbut-2-en-1-yl)sulfanyl])-4H-1,2,4-triazole (at pH 7.4 and 25°C) [Korol 2023]
IC50 in Escherichia coli: 0.03782 mM for 7-deazaxanthine (at pH 7.4 and 25°C) [Shahzad 2020]; 0.03971 mM for methyl 1-cyclopropyl-6-fluoro-4-oxo-7-[4-(phenylacetyl)piperazin-1-yl]-1,4-dihydroquinoline-3-carboxylate (at pH 7.4 and 25°C) [Shahzad 2020]; 0.05199 mM for methyl 1-cyclopropyl-6-fluoro-7-[4-[2-(4-methylanilino)-2-oxoethyl]piperazin-1-yl]-4-oxo-1,4-dihydroquinoline-3-carboxylate (at pH 7.4 and 25°C) [Shahzad 2020]; 0.05618 mM for methyl 7-[4-(4-chlorobenzene-1-sulfonyl)piperazin-1-yl]-1-cyclopropyl-6-fluoro-4-oxo-1,4-dihydroquinoline-3-carboxylate (at pH 7.4 and 25°C) [Shahzad 2020]; 0.07391 mM for methyl 1-cyclopropyl-6-fluoro-7-[4-(4-methylbenzene-1-sulfonyl)piperazin-1-yl]-4-oxo-1,4-dihydroquinoline-3-carboxylate (at pH 7.4 and 25°C) [Shahzad 2020]; 0.08749 mM for 7-[4-(4-tert-butylbenzene-1-sulfonyl)piperazin-1-yl]-1-cyclopropyl-6-fluoro-4-oxo-1,4-dihydroquinoline-3-carboxylic acid (at pH 7.4 and 25°C) [Shahzad 2020]; 0.09681 mM for methyl 1-cyclopropyl-6-fluoro-7-[4-(morpholine-4-carbonyl)piperazin-1-yl]-4-oxo-1,4-dihydroquinoline-3-carboxylate (at pH 7.4 and 25°C) [Shahzad 2020]; 0.11057 mM for methyl 7-(4-acetylpiperazin-1-yl)-1-cyclopropyl-6-fluoro-4-oxo-1,4-dihydroquinoline-3-carboxylate (at pH 7.4 and 25°C) [Shahzad 2020]; 0.15322 mM for methyl 1-cyclopropyl-6-fluoro-7-[4-(4-nitrobenzene-1-sulfonyl)piperazin-1-yl]-4-oxo-1,4-dihydroquinoline-3-carboxylate (at pH 7.4 and 25°C) [Shahzad 2020]; 0.16189 mM for 7-[4-(benzenesulfonyl)piperazin-1-yl]-1-cyclopropyl-6-fluoro-4-oxo-1,4-dihydroquinoline-3-carboxylic acid (at pH 7.4 and 25°C) [Shahzad 2020]; 0.000014 mM for tipiracil hydrochloride (at pH 7.0 and 30°C) [Cui 2023]; 0.3035 mM for methyl 6-methyl-4-(4-nitrophenyl)-2-oxo-1,2,3,4-tetrahydropyrimidine-5-carboxylate (at pH 7.0 and 30°C) [Cui 2023]; 0.3143 mM for methyl 6-methyl-2-oxo-4-phenyl-1,2,3,4-tetrahydropyrimidine-5-carboxylate (at pH 7.0 and 30°C) [Cui 2023]; 0.3226 mM for methyl 6-methyl-2-oxo-4-(4-(trifluoromethyl)phenyl)-1,2,3,4-tetrahydropyrimidine-5-carboxylate (at pH 7.0 and 30°C) [Cui 2023]; 0.3454 mM for methyl 4-isobutyl-6-methyl-2-oxo-1,2,3,4-tetrahydropyrimidine-5-carboxylate (at pH 7.0 and 30°C) [Cui 2023]; 0.3506 mM for methyl 6-methyl-2-oxo-4-(thiophen-3-yl)-1,2,3,4-tetrahydropyrimidine-5-carboxylate (at pH 7.0 and 30°C) [Cui 2023]; 0.3736 mM for methyl 4-(furan-2-yl)-6-methyl-2-oxo-1,2,3,4-tetrahydropyrimidine-5-carboxylate (at pH 7.0 and 30°C) [Cui 2023]; 0.386 mM for methyl 6-methyl-4-(5-methylfuran-2-yl)-2-oxo-1,2,3,4-tetrahydropyrimidine-5-carboxylate (at pH 7.0 and 30°C) [Cui 2023]
IC50 in Escherichia coli: 0.3874 mM for methyl 4-(4-methoxyphenyl)-6-methyl-2-oxo-1,2,3,4-tetrahydropyrimidine-5-carboxylate (at pH 7.0 and 30°C) [Cui 2023]; 0.389 mM for methyl 4-butyl-6-methyl-2-oxo-1,2,3,4-tetrahydropyrimidine-5-carboxylate (at pH 7.0 and 30°C) [Cui 2023]; 0.3892 mM for 2-11 methyl 4-(4-ethoxyphenyl)-6-methyl-2-oxo-1,2,3,4-tetrahydropyrimidine-5-carboxylate (at pH 7.0 and 30°C) [Cui 2023]; 0.3943 mM for methyl 4-(3-bromo-4,5-dimethoxyphenyl)-6-methyl-2-oxo-1,2,3,4-tetrahydropyrimidine-5-carboxylate (at pH 7.0 and 30°C) [Cui 2023]; 0.3967 mM for methyl 4-(4-hydroxy-3,5-dimethoxyphenyl)-6-methyl-2-oxo-1,2,3,4-tetrahydropyrimidine-5-carboxylate (at pH 7.0 and 30°C) [Cui 2023]; 0.3971 mM for methyl 4-(2-fluoro-4-methoxyphenyl)-6-methyl-2-oxo-1,2,3,4-tetrahydropyrimidine-5-carboxylate (at pH 7.0 and 30°C) [Cui 2023]; 0.4005 mM for methyl 4-(4-acetoxy-3-methoxyphenyl)-6-methyl-2-oxo-1,2,3,4-tetrahydropyrimidine-5-carboxylate (at pH 7.0 and 30°C) [Cui 2023]; 0.4046 mM for methyl 4-(3-chloro-4-hydroxyphenyl)-6-methyl-2-oxo-1,2,3,4-tetrahydropyrimidine-5-carboxylate (at pH 7.0 and 30°C) [Cui 2023]; 0.4147 mM for methyl 4-(2,3-dimethoxyphenyl)-6-methyl-2-oxo-1,2,3,4-tetrahydropyrimidine-5-carboxylate (at pH 7.0 and 30°C) [Cui 2023]; 0.4241 mM for methyl 4-(3,4-dimethoxyphenyl)-6-methyl-2-oxo-1,2,3,4-tetrahydropyrimidine-5-carboxylate (at pH 7.0 and 30°C) [Cui 2023]; 0.4439 mM for methyl 4-(4-chlorophenyl)-6-methyl-2-oxo-1,2,3,4-tetrahydropyrimidine-5-carboxylate (at pH 7.0 and 30°C) [Cui 2023]; 0.4489 mM for methyl 4-(4-hydroxyphenyl)-6-methyl-2-oxo-1,2,3,4-tetrahydropyrimidine-5-carboxylate (at pH 7.0 and 30°C) [Cui 2023]; 0.4857 mM for methyl 6-methyl-4-(5-methylthiophen-2-yl)-2-oxo-1,2,3,4-tetrahydropyrimidine-5-carboxylate (at pH 7.0 and 30°C) [Cui 2023]; 0.000014 mM for tipiracil (at pH 7.0 and 30°C) [Javaid 2020]; 0.0068 mM for N-[(E)-(3,5-dibromo-2-hydroxylphenyl)methylidene]-4-hydroxylbenzohydrazide (at pH 7.0 and 30°C) [Javaid 2020]; 0.158 mM for N-[(E)-(4-bromophenyl)methylidene]-4-hydroxylbenzohydrazide (at pH 7.0 and 30°C) [Javaid 2020]; 0.159 mM for N-[(E)-(4-chlorophenyl)methylidene]-4-hydroxylbenzohydrazide (at pH 7.0 and 30°C) [Javaid 2020]; 0.1603 mM for N-[(E)-(3-chlorophenyl)methylidene]-4-hydroxylbenzohydrazide (at pH 7.0 and 30°C) [Javaid 2020]; 0.1706 mM for N-[(E)-(2,3-dihydroxylphenyl)methylidene]-4-hydroxylbenzohydrazide (at pH 7.0 and 30°C) [Javaid 2020]; 0.172 mM for 4-hydroxyl-N'-[(E)-[2-hydroxyl-5-(methoxy)phenyl]methylidene]benzo-hydrazide (at pH 7.0 and 30°C) [Javaid 2020]
IC50 in Escherichia coli: 0.173 mM for N-[(E)-1-(2,5-dihydroxylphenyl)propylidene]-4-hydroxylbenzohydrazide (at pH 7.0 and 30°C) [Javaid 2020]; 0.1769 mM for N-[(E)-1-(2,6-dihydroxylphenyl)ethylidene]-4-hydroxylbenzohydrazide (at pH 7.0 and 30°C) [Javaid 2020]; 0.1772 mM for 4-hydroxyl-N'-[(E)-(2-methylphenyl)methylidene]benzohydrazide (at pH 7.0 and 30°C) [Javaid 2020]; 0.18 mM for 4-hydroxyl-N'-[(E)-(3-hydroxylphenyl)methylidene]benzohydrazide (at pH 7.0 and 30°C) [Javaid 2020]; 0.1815 mM for 4-hydroxyl-N-[(E)-(2-hydroxyl-3-methoxyphenyl)methylidene]benzohydrazide (at pH 7.0 and 30°C) [Javaid 2020]; 0.1834 mM for N-[(E)-1-(2,5-dihydroxylphenyl)ethylidene]-4-hydroxylbenzohydrazide (at pH 7.0 and 30°C) [Javaid 2020]; 0.1837 mM for 4-hydroxyl-N'-[(E)-[2-(methoxy)phenyl]methylidene]benzohydrazide (at pH 7.0 and 30°C) [Javaid 2020]; 0.1855 mM for 4-hydroxyl-N'-[(E)-[4-(methoxy)phenyl]methylidene]benzohydrazide (at pH 7.0 and 30°C) [Javaid 2020]; 0.1891 mM for 4-hydroxyl-N-[(E)-(2-hydroxylphenyl)methylidene]benzohydrazide (at pH 7.0 and 30°C) [Javaid 2020]; 0.1903 mM for N-[(E)-[3-ethoxy-2-hydroxylphenyl]methylidene]-4-hydroxylbenzohydrazide (at pH 7.0 and 30°C) [Javaid 2020]; 0.1994 mM for 4-hydroxyl-N'-[(E)-(4-hydroxylphenyl)methylidene]benzohydrazide (at pH 7.0 and 30°C) [Javaid 2020]; 0.2041 mM for N-[(E)-[3,4-bis(methoxy)phenyl]methylidene]-4-hydroxylbenzohydrazide (at pH 7.0 and 30°C) [Javaid 2020]; 0.208 mM for 4-hydroxyl-N'-[(E)-(2,4,5-trihydroxylphenyl)methylidene]benzohydrazide (at pH 7.0 and 30°C) [Javaid 2020]; 0.2295 mM for N-[(E)-(3,4-dihydroxylphenyl)methylidene]-4-hydroxylbenzohydrazide (at pH 7.0 and 30°C) [Javaid 2020]; 0.0168 mM for 7-deazaxanthine (pH and temperature not specified in the publication) [Mumtaz 2025]
KM in Escherichia coli: 0.38 mM for thymidine [Schwartz 1978]; 0.89 mM for phosphate [Schwartz 1978]; 0.23 mM for 5-nitro-2'-deoxyuridine (pH 7.4, 25°C) [Reigan 2005]; 0.24 mM for thymidine (pH 7.4, 25°C) [Reigan 2005]; 0.25 mM for 4-thiothymidine (pH 7.5, 25°C) [Panova 2004]; 0.3 mM for thymidine (pH 7.5, 25°C) [Panova 2004]; 0.28 mM for 4-thiothymidine (25°C, pH 6.5) [Panova 2007]; 0.28 mM for 4-thiothymidine (in 50 mM potassium phosphate buffer (pH 6.5), at 25°C) [Panova 2007]; 0.3 mM for thymidine (25°C, pH 6.5) [Panova 2007]; 0.3 mM for 1-(2',6'-dideoxy-beta-D-ribohexafuranosyl)thymine (25°C, pH 6.5) [Panova 2007]; 0.3 mM for 5'-chloro-5'-deoxythymidine (25°C, pH 6.5) [Panova 2007]; 0.3 mM for thymidine (in 50 mM potassium phosphate buffer (pH 6.5), at 25°C) [Panova 2007]; 0.3 mM for 1-(2',6'-dideoxy-beta-D-ribohexafuranosyl)thymine (in 50 mM potassium phosphate buffer (pH 6.5), at 25°C) [Panova 2007]; 0.32 mM for 2'-deoxyuridine [Panova 2007]; 0.33 mM for 1-(2',6'-dideoxy-beta-D-ribo-hexafuranosyl)thymine (25°C, pH 6.5) [Panova 2007]; 0.33 mM for 1-(2',6'-dideoxy-beta-D-ribohexafuranosyl)thymine (in 50 mM potassium phosphate buffer (pH 6.5), at 25°C) [Panova 2007]; 0.35 mM for 3'-deoxy-2',3'-didehydrothymidine (25°C, pH 6.5) [Panova 2007]; 0.35 mM for 1-(2',6'-dideoxy-alpha-L-lyxo-hexafuranosyl)thymine (25°C, pH 6.5) [Panova 2007]; 0.35 mM for 3'-deoxy-2',3'-didehydrothymidine (in 50 mM potassium phosphate buffer (pH 6.5), at 25°C) [Panova 2007]; 0.35 mM for 1-(2',6'-dideoxy-alpha-L-lyxohexafuranosyl)thymine (in 50 mM potassium phosphate buffer (pH 6.5), at 25°C) [Panova 2007]; 0.4 mM for 5'-Deoxythymidine (25°C, pH 6.5) [Panova 2007]; 0.4 mM for 3'-amino-3'-deoxythymidine (25°C, pH 6.5) [Panova 2007]; 0.4 mM for 5'-amino-5'-deoxythymidine (25°C, pH 6.5) [Panova 2007]; 0.4 mM for 5'-Deoxythymidine (in 50 mM potassium phosphate buffer (pH 6.5), at 25°C) [Panova 2007]; 0.4 mM for 3'-amino-3'-deoxythymidine (in 50 mM potassium phosphate buffer (pH 6.5), at 25°C) [Panova 2007]; 0.4 mM for 5'-amino-5'-deoxythymidine (in 50 mM potassium phosphate buffer (pH 6.5), at 25°C) [Panova 2007]; 2.5 mM for thymidine (in 50 mM phosphate buffer, pH 6.8) [Hatano 2008]; 10 mM for 3'-Deoxythymidine (in 50 mM phosphate buffer, pH 6.8) [Hatano 2008]; 32 mM for 5'-Deoxythymidine (in 50 mM phosphate buffer, pH 6.8) [Hatano 2008]; 0.23 mM for 5-nitro-2'-deoxyuridine (in 0.1 M potassium phosphate buffer (pH 7.4), at 25°C) [Reigan 2008]; 0.19 mM for thymidine (at pH 7.4 and 37°C) [Petaccia 2016]
kcat in Escherichia coli: 20 s-1 for 5-nitro-2'-deoxyuridine (pH 7.4, 25°C) [Reigan 2005]; 1770 s-1 for thymidine (pH 7.4, 25°C) [Reigan 2005]; 63 s-1 for 4-thiothymidine (pH 7.5, 25°C) [Panova 2004]; 198 s-1 for thymidine (pH 7.5, 25°C) [Panova 2004]; 0.1 s-1 for 1-(2',6'-dideoxy-beta-D-ribo-hexafuranosyl)thymine (25°C, pH 6.5) [Panova 2007]; 0.1 s-1 for 1-(2',6'-dideoxy-beta-D-ribohexafuranosyl)thymine (in 50 mM potassium phosphate buffer (pH 6.5), at 25°C) [Panova 2007]; 0.4 s-1 for 3'-deoxy-2',3'-didehydrothymidine (25°C, pH 6.5) [Panova 2007]; 0.4 s-1 for 3'-deoxy-2',3'-didehydrothymidine (in 50 mM potassium phosphate buffer (pH 6.5), at 25°C) [Panova 2007]; 0.45 s-1 for 1-(2',6'-dideoxy-alpha-L-lyxo-hexafuranosyl)thymine (25°C, pH 6.5) [Panova 2007]; 0.45 s-1 for 1-(2',6'-dideoxy-alpha-L-lyxohexafuranosyl)thymine (in 50 mM potassium phosphate buffer (pH 6.5), at 25°C) [Panova 2007]; 0.58 s-1 for 5'-amino-5'-deoxythymidine (25°C, pH 6.5) [Panova 2007]; 0.58 s-1 for 5'-amino-5'-deoxythymidine (in 50 mM potassium phosphate buffer (pH 6.5), at 25°C) [Panova 2007]; 0.6 s-1 for 1-(2',6'-dideoxy-beta-D-ribohexafuranosyl)thymine (25°C, pH 6.5) [Panova 2007]; 0.6 s-1 for 1-(2',6'-dideoxy-beta-D-ribohexafuranosyl)thymine (in 50 mM potassium phosphate buffer (pH 6.5), at 25°C) [Panova 2007]; 1.1 s-1 for 3'-amino-3'-deoxythymidine (25°C, pH 6.5) [Panova 2007]; 1.1 s-1 for 3'-amino-3'-deoxythymidine (in 50 mM potassium phosphate buffer (pH 6.5), at 25°C) [Panova 2007]; 1.7 s-1 for 5'-chloro-5'-deoxythymidine [Panova 2007]; 35 s-1 for 2'-deoxyuridine [Panova 2007]; 63 s-1 for 4-thiothymidine (25°C, pH 6.5) [Panova 2007]; 63 s-1 for 4-thiothymidine (in 50 mM potassium phosphate buffer (pH 6.5), at 25°C) [Panova 2007]; 198 s-1 for thymidine (25°C, pH 6.5) [Panova 2007]; 198 s-1 for thymidine (in 50 mM potassium phosphate buffer (pH 6.5), at 25°C) [Panova 2007]; 260 s-1 for 5'-Deoxythymidine [Panova 2007]; 260 s-1 for 5'-Deoxythymidine (in 50 mM potassium phosphate buffer (pH 6.5), at 25°C) [Panova 2007]; 20 s-1 for 5-nitro-2'-deoxyuridine (in 0.1 M potassium phosphate buffer (pH 7.4), at 25°C) [Reigan 2008]; 130 s-1 for thymidine (at pH 7.4 and 37°C) [Petaccia 2016]
kcat/KM in Escherichia coli: 680 mM-1 s-1 for thymidine (at pH 7.4 and 37°C) [Petaccia 2016]
Specific activity in Escherichia coli: 122 µmol/min/mg [Schwartz 1978]; 155 µmol/min/mg [Zimmerman 1964b]; 14.6 µmol/min/mg [Voytek 1975]

Enzyme: EC 2.4.2.4: thymidine phosphorylase.

References:
[Schwartz 1978] Schwartz, M. Thymidine phosphorylase from Escherichia coli (1978), Methods Enzymol., 51, 442-445.
[Zimmerman 1964b] Zimmerman, M. Deoxyribosyl transfer. II. Nucleoside:pyrimidine deoxyribosyltransferase activity of three partially purified thymidine phosphorylases (1964), J. Biol. Chem., 239, 2622-2627.
[Voytek 1975] Voytek, P. Purification of thymidine phosphorylase from Escherichia coli and its photoinactivation in the presence of thymine, thymidine, and some halogenated analogs (1975), J. Biol. Chem., 250, 3660-3665.
[Reigan 2005] Reigan, P.; Edwards, P.N.; Gbaj, A.; Cole, C.; Barry, S.T.; Page, K.M.; Ashton, S.E.; Luke, R.W.; Douglas, K.T.; Stratford, I.J.; Jaffar, M.; Bryce, R.A.; Freeman, S. Aminoimidazolylmethyluracil analogues as potent inhibitors of thymidine phosphorylase and their bioreductive nitroimidazolyl prodrugs (2005), J. Med. Chem., 48, 392-402.
[Panova 2004] Panova, N.G.; Shcheveleva, E.V.; Alexeev, C.S.; Mukhortov, V.G.; Zuev, A.N.; Mikhailov, S.N.; Esipov, R.S.; Chuvikovsky, D.V.; Miroshnikov, A.I. Use of 4-thiouridine and 4-thiothymidine in studies on pyrimidine nucleoside phosphorylases (2004), Mol. Biol., 38, 770-776.
[Panova 2007] Panova, N.G.; Alexeev, C.S.; Kuzmichov, A.S.; Shcheveleva, E.V.; Gavryushov, S.A.; Polyakov, K.M.; Kritzyn, A.M.; Mikhailov, S.N.; Esipov, R.S.; Miroshnikov, A.I. Substrate specificity of Escherichia coli thymidine phosphorylase (2007), Biochemistry, 72, 21-28.
[Hatano 2008] Hatano, A.; Harano, A.; Takigawa, Y.; Naramoto, Y.; Toda, K.; Nakagomi, Y.; Yamada, H. Kinetic parameters and recognition of thymidine analogues with varying functional groups by thymidine phosphorylase (2008), Bioorg. Med. Chem., 16, 3866-3870.
[Reigan 2008] Reigan, P.; Gbaj, A.; Stratford, I.J.; Bryce, R.A.; Freeman, S. Xanthine oxidase-activated prodrugs of thymidine phosphorylase inhibitors (2008), Eur. J. Med. Chem., 43, 1248-1260.
[Khan 2009] Khan, K.M.; Ambreen, N.; Hussain, S.; Perveen, S.; Choudhary, M.I. Schiff bases of 3-formylchromone as thymidine phosphorylase inhibitors (2009), Bioorg. Med. Chem., 17, 2983-2988.
[Marak 2011] Marak, D.; Otmar, M.; Votruba, I.; Dracinsky, M.; Krecmerova, M. 8-Aza-7,9-dideazaxanthine acyclic nucleoside phosphonate inhibitors of thymidine phosphorylase (2011), Bioorg. Med. Chem. Lett., 21, 652-654.
[Rajabi 2011] Rajabi, M.; Mansell, D.; Freeman, S.; Bryce, R.A. Structure-activity relationship of 2,4,5-trioxoimidazolidines as inhibitors of thymidine phosphorylase (2011), Eur. J. Med. Chem., 46, 1165-1171.
[Javaid 2015] Javaid, S.; Saad, S.M.; Perveen, S.; Khan, K.M.; Choudhary, M.I. 2-Arylquinazolin-4(3H)-ones: A novel class of thymidine phosphorylase inhibitors (2015), Bioorg. Chem., 63, 142-151.
[Shahzad 2014] Shahzad, S.A.; Yar, M.; Bajda, M.; Jadoon, B.; Khan, Z.A.; Naqvi, S.A.; Shaikh, A.J.; Hayat, K.; Mahmmod, A.; Mahmood, N.; Filipek, S. Synthesis and biological evaluation of novel oxadiazole derivatives: a new class of thymidine phosphorylase inhibitors as potential anti-tumor agents (2014), Bioorg. Med. Chem., 22, 1008-1015.
[Petaccia 2016] Petaccia, M.; Gentili, P.; Besker, N.; DAbramo, M.; Giansanti, L.; Leonelli, F.; La Bella, A.; Gradella Villalva, D.; Mancini, G. Kinetics and mechanistic study of competitive inhibition of thymidine phosphorylase by 5-fluoruracil derivatives (2016), Colloids Surf. B Biointerfaces, 140, 121-127.
[Taha 2016] Taha, M.; Ismail, N.H.; Imran, S.; Rahim, F.; Wadood, A.; Al Muqarrabun, L.M.; Khan, K.M.; Ghufran, M.; Ali, M. In silico binding analysis and SAR elucidations of newly designed benzopyrazine analogs as potent inhibitors of thymidine phosphorylase (2016), Bioorg. Chem., 68, 80-89 .
[Javaid 2017] Javaid, S.; Ishtiaq, M.; Shaikh, M.; Hameed, A.; Choudhary, M.I. Thymidine esters as substrate analogue inhibitors of angiogenic enzyme thymidine phosphorylase in vitro (2017), Bioorg. Chem., 70, 44-56 .
[Uddin 2018] Uddin, I.; Taha, M.; Rahim, F.; Wadood, A. Synthesis and molecular docking study of piperazine derivatives as potent inhibitor of thymidine phosphorylase (2018), Bioorg. Chem., 78, 324-331 .
[Iftikhar 2018] Iftikhar, F.; Yaqoob, F.; Tabassum, N.; Jan, M.S.; Sadiq, A.; Tahir, S.; Batool, T.; Niaz, B.; Ansari, F.L.; Choudhary, M.I.; Rashid, U. Design, synthesis, in-vitro thymidine phosphorylase inhibition, in-vivo antiangiogenic and in-silico studies of C-6 substituted dihydropyrimidines (2018), Bioorg. Chem., 80, 99-111 .
[Shahzad 2019] Shahzad, S.A.; Yar, M.; Khan, Z.A.; Shahzadi, L.; Naqvi, S.A.R.; Mahmood, A.; Ullah, S.; Shaikh, A.J.; Sherazi, T.A.; Bale, A.T.; Kukulowicz, J.; Bajda, M. Identification of 1,2,4-triazoles as new thymidine phosphorylase inhibitors future anti-tumor drugs (2019), Bioorg. Chem., 85, 209-220 .
[Zaman 2019a] Zaman, K.; Rahim, F.; Taha, M.; Wadood, A.; Adnan Ali Shah, S.; Gollapalli, M.; Ullah, F.; Ahmed, A. Synthesis, thymidine phosphorylase, angiogenic inhibition and molecular docking study of isoquinoline derivatives (2019), Bioorg. Chem., 89, 102999 .
[Taha 2020] Taha, M.; Aldhamin, E.A.J.; Almandil, N.B.; Anouar, E.H.; Uddin, N.; Alomari, M.; Rahim, F.; Adalat, B.; Ibrahim, M.; Nawaz, F.; Iqbal, N.; Alghanem, B.; Altolayyan, A.; Khan, K.M. Synthesis of indole based acetohydrazide analogs Their in vitro and in silico thymidine phosphorylase studies (2020), Bioorg. Chem., 98, 103745 .
[Korol 2023] Korol, N.; Holovko-Kamoshenkova, O.M.; Slivka, M.; Pallah, O.; Onysko, M.Y.; Kryvovyaz, A.; Boyko, N.V.; Yaremko, O.V.; Mariychuk, R. Synthesis, biological evaluation and molecular docking studies of novel series of bis-1,2,4-triazoles as thymidine phosphorylase inhibitor (2023), Adv. Appl. Bioinform. Chem., 16, 93-102.
[Shahzad 2020] Shahzad, S.A.; Sarfraz, A.; Yar, M.; Khan, Z.A.; Naqvi, S.A.R.; Naz, S.; Khan, N.A.; Farooq, U.; Batool, R.; Ali, M. Synthesis, evaluation of thymidine phosphorylase and angiogenic inhibitory potential of ciprofloxacin analogues Repositioning of ciprofloxacin from antibiotic to future anticancer drugs (2020), Bioorg. Chem., 100, 103876.
[Cui 2023] Cui, T.M.; Altaf, M.; Aldarhami, A.; Bazaid, A.S.; Saeedi, N.H.; Alkayyal, A.A.; Alshabrmi, F.M.; Ali, F.; Aladhadh, M.; Khan, M.Y.; Alsaiari, A.A.; Ma, Y.R. Dihydropyrimidone derivatives as thymidine phosphorylase inhibitors Inhibition kinetics, cytotoxicity, and molecular docking (2023), Molecules, 28, 3634.
[Javaid 2020] Javaid, S.; Saad, S.M.; Zafar, H.; Malik, R.; Khan, K.M.; Choudhary, M.I.; Rahman, A.U. Thymidine phosphorylase and prostrate cancer cell proliferation inhibitory activities of synthetic 4-hydroxybenzohydrazides In vitro, kinetic, and in silico studies (2020), PLoS ONE, 15, e0227549.
[Mumtaz 2025] Mumtaz, S.; Rahim, F.; Hussain, R.; Khan, S.; Abid, O.U.R.; Sardar, A.; Iqbal, T.; Islam, M.S.; Almutairi, T.M. Insight into invitro thymidine phosphorylase and in silico molecular docking studies identification of hybrid thiazole bearing Schiff base derivatives (2025), Z. Naturforsch. C J. Biosci., 80, 549-562.